Reaction: L-arabinitol:NAD+ 4-oxidoreductase (L-xylulose-forming)
KEGG reaction R01903

Equation
L-Arabitol + NAD+ <=> L-Xylulose + NADH + H+

Compounds
* NAD+ (C00003, C21H28N7O14P2)
* NADH (C00004, C21H29N7O14P2)
* H+ (C00080, H)
* L-Xylulose (C00312, C5H10O5)
* L-Arabitol (C00532, C5H12O5)

Substrate-product pairs
* NAD+ / NADH (RC00001)
* L-Xylulose / L-Arabitol (RC00102)

Pathways
* Pentose and glucuronate interconversions (map00040)
* Metabolic pathways (map01100)

Enzymes
* L-arabinitol 4-dehydrogenase (EC 1.1.1.12)

Orthologs
* L-arabinitol 4-dehydrogenase (LADA, K25880)

Cross-references
* RHEA: 16384
